TCTN3: pathway-derived functional interactions
Reactome functional interaction network. Organism: Homo sapiens.

- TCTN3 acts on [catalysis] RAB8A.
- TCTN3 is acted on by [activation] SEPTIN2.
- TCTN3 is acted on by [expression control] RAD21.
- TCTN3 is functionally linked, without direction, to [same complex, shared input] ACTR1A, AKAP9, ALMS1, C2CD3, CDK1, CDK5RAP2, CEP131, CEP135, CEP152, CEP162, CEP164, CEP192, CEP250, CEP290, CEP41, CEP43, CEP57, CEP63, CEP70, CEP72, CEP76, CEP78, CEP83, CEP89, CETN2, CKAP5, CLASP1, CNTRL, CPAP, CSNK1D, CSNK1E, DCTN1, DCTN2, DCTN3, DYNC1H1, DYNC1I2, DYNLL1, FBF1, HAUS1, HAUS2, HAUS3, HAUS4, HAUS5, HAUS6, HAUS7, HAUS8, HSP90AA1, IQCB1, KIF24, MAPRE1, MARK4, NDE1, NEDD1, NEK2, NINL, NPHP1, NPHP4, ODF2, OFD1, PAFAH1B1, PCM1, PCNT, PLK1, PLK4, PPP2R1A, PRKACA, PRKAR2B, RAB11A, RAB3IP, RPGRIP1L, SCLT1, SDCCAG8, SFI1, SSNA1, TTBK2, TUBA1A, TUBA4A, TUBB, TUBB4A, TUBB4B, TUBG1, YWHAE, YWHAG.
- TCTN3 is functionally linked, without direction, to [same complex] AHI1, B9D1, B9D2, CC2D2A, MKS1, TCTN1, TCTN2, TMEM216, TMEM67.